Curated lipid reactions of one Mus musculus enzyme (SwissLipids):

- octadecanoyl-CoA + sphinganine => CoA + H+ + N-(octadecanoyl)-sphinganine [RHEA:36548]
- octadecasphinganine + docosanoyl-CoA => H+ + CoA + N-(docosanoyl)-sphinganine [RHEA:36536]
- tetracosanoyl-CoA + octadecasphinganine => H+ + N-(tetracosanoyl)-sphinganine + CoA [RHEA:33592]
- hexacosanoyl-CoA + octadecasphinganine => H+ + N-(hexacosanoyl)-sphinganine + CoA [RHEA:33352]
- octadecasphinganine + octacosanoyl-CoA => H+ + CoA + N-(octacosanoyl)-sphinganine [RHEA:36676]
- 2-hydroxyoctadecanoyl-CoA + octadecasphinganine => N-(2-hydroxyoctadecanoyl)sphinganine + CoA + H+ [RHEA:36616]
- octadecasphinganine + 2-hydroxytetracosanoyl-CoA => N-(2-hydroxytetracosanoyl)sphinganine + CoA + H+ [RHEA:36628]
- 2-hydroxydocosanoyl-CoA + octadecasphinganine => CoA + N-(2-hydroxydocosanoyl)sphinganine + H+ [RHEA:36620]

Together, these records describe Cers3 (Ceramide synthase 3, Q1A3B0), Mus musculus.